SRG1 (SGD:S000029010)
Organism: Saccharomyces cerevisiae S288C
Type: Gene Ontology causal activity model

Annotated activities:
- SRG1 acts in negative regulation of DNA-templated transcription [mutant phenotype: PMID 15175754]
- SRG1 has no recorded molecular function [no data found: GO_REF:0000015]
Other statements:
- SRG1 (located in nucleus) [curator inference: PMID 15175754]